# NMN amidohydrolase (pncC, UniProt P0A6G3)

Organism: Escherichia coli K-12
EC: 3.5.1.42

## Function
protein coding

## Reactions catalysed
β-nicotinamide D-ribonucleotide + Water => Ammonium + nicotinate β-D-ribonucleotide